Nicotinate and nicotinamide metabolism in Methanosarcina acetivorans C2A
Subsystem of OptFlux repository model iVS941, a genome-scale metabolic model of Methanosarcina acetivorans C2A. It holds 1 reaction and 1 gene.
The model file names no subsystems; reactions are grouped by the subsystem or pathway that their identifiers have in BiGG, VMH, KEGG or MetaCyc, so a group may be only a fragment of its pathway.

reaction | equation | compartment | EC | gene rule | PMID
D phosphohydrolase | NAD+ + H2O <=> AMP + NMN | cytosol | - | nudC [MA1439] | -